Lights, P450, action! Metabolite formation in chloroplasts
Lights, P450, action! Metabolite formation in chloroplasts. Heribert Warzecha. J Exp Bot. 2016 Apr;67(8):2123-2125. PMC4809302, F1

Transfer of the dhurrin biosynthetic pathway from Sorghum bicolor comprising membrane-bound cytochrome P450s (CYP79A1 and CYP71E1) and a soluble glucosyltransferase (UGT85B1) into the chloroplasts of Nicotiana tabacum. The recombinant P450s are enriched in the thylakoids and most probably receive electrons (e–) directly via photo-reduced ferredoxin (Fd*). Courtesy of Dr Thiyagarajan Gnanasekaran.
